MAPK8IP1 (Homo sapiens): relations recorded in PhosphoSitePlus

MAPK8IP1 has its phosphorylation controlled by MAPK8 [PMID 12756254, 15911620, 16195223]; MAPK9 [PMID 12756254, 15911620, 16195223].